Overview of some brain regions involved in fear processing and some of the connectivity between them
A multi-pathway hypothesis for human visual fear signaling. David N. Silverstein, et al. Front Syst Neurosci. 2015;9:101. PMC4547041, F1

Overview of some brain regions involved in fear processing and some of the connectivity between them. Abbreviations are described in Table . The “low road” pathway is shown in red.
